Pathway figure: Example pathway (Alzheimer's disease) overlaid with gene expression data from BBB cell line
Paper: BBBomics-Human Blood Brain Barrier Transcriptomics Hub. Krishna R. Kalari, et al. Front Neurosci. 2016;10:71. PMC4771746, F2
Automatic matches of the figure's words to Homo sapiens gene names (unchecked): ADAM10, APBB1, APP, BACE1, GAPDH, SDHA, NCSTN, IDE, MME, LPL, APOE, CYCS, BAD, CASP3, CASP9, FAS, CASP8, FADD, BID, APAF1, ATP2A1, RYR3, ERN1, ATF6, NOS1, MAPT, TNF, GSK3B, IL1B, CASP7

Caption: Example pathway (Alzheimer's disease) overlaid with gene expression data from BBB cell line. The pathway consists of a snapshot of genes expression profiles in replicate cultures of hCMEC/D3 cell lines.
